MNXR180443: Acetolactate Synthase

Reaction: CO2 (MNXM13) + Chlroroplastic 2-Acetolactate (MNXM499388) = 2 pyruvate (MNXM23)
Not balanced or not checked.
EC numbers: 4.1.3.18 (Transferred entry: 2.2.1.6)

The same reaction in each source database:
- ModelSEED rxn33933 (Acetolactate Synthase; JM_Cre_234): 2 Pyruvate = CO2 + Chlroroplastic 2-Acetolactate
